Kinetic measurements of one enzymatic reaction
Bacillus cereus: peptidoglycan-N-acetylglucosamine deacetylase (EC 3.5.1.104).
  - forward direction; rate law Michaelis-Menten; recombinant; pH 6, 50 °C; kcat/Km(Penta-N-acetylchitopentaose) 2.13e+04 M^-1 s^-1, Km(Penta-N-acetylchitopentaose) 0.00037 M, Vmax 0.0002583 mol s^-1 g^-1
  - forward direction; rate law Michaelis-Menten; recombinant; pH 8, 37 °C; Vmax 0.0004033 mol s^-1 g^-1, kcat/Km(Penta-N-acetylchitopentaose) 2.23e+04 M^-1 s^-1, Km(Penta-N-acetylchitopentaose) 0.0005 M
Bacillus cereus: peptidoglycan-N-acetylglucosamine deacetylase (EC 3.5.1.104), BC_1974 (Q81EJ6). Source: Polysaccharide deacetylases serve as new targets for the design of inhibitors against Bacillus anthracis and Bacillus cereus (PMID 29983281).
  - forward direction; rate law Michaelis-Menten; recombinant; 22 °C; Km(Penta-N-acetylchitopentaose) 4.8e-06 M, Vmax 0.000606 M s^-1, concentration(unknown compound) 2e-07 M, concentration(Penta-N-acetylchitopentaose) 5e-06 to 5e-05 M, kcat 3000 s^-1
  - forward direction; inhibited by N-Hydroxy-4-(naphthalene-1-yl)benzamide; rate law Competitive inhibition; recombinant; 22 °C; concentration(N-Hydroxy-4-(naphthalene-1-yl)benzamide) 2e-05 M, concentration(unknown compound) 2e-07 M, Km(Penta-N-acetylchitopentaose) 2.28e-05 M, concentration(Penta-N-acetylchitopentaose) 5e-06 to 5e-05 M
  - forward direction; inhibited by N-Hydroxy-4-(naphthalene-1-yl)benzamide; rate law Competitive inhibition; recombinant; 22 °C; concentration(Penta-N-acetylchitopentaose) 5e-06 to 5e-05 M, concentration(unknown compound) 2e-07 M, concentration(N-Hydroxy-4-(naphthalene-1-yl)benzamide) 4e-05 M, Km(Penta-N-acetylchitopentaose) 4.2e-05 M
  - forward direction; inhibited by N-Hydroxy-4-(naphthalene-1-yl)benzamide; rate law Competitive inhibition; recombinant; 22 °C; concentration(unknown compound) 1e-07 M, Ki(N-Hydroxy-4-(naphthalene-1-yl)benzamide) 8.7e-06 M, concentration(Penta-N-acetylchitopentaose) 2e-05 M, concentration(N-Hydroxy-4-(naphthalene-1-yl)benzamide) 0 to 0.005 M, IC50(N-Hydroxy-4-(naphthalene-1-yl)benzamide) 4.33e-05 M
Bacillus cereus: peptidoglycan-N-acetylglucosamine deacetylase (EC 3.5.1.104), BC_1960 (Q81EK9). Source: Polysaccharide deacetylases serve as new targets for the design of inhibitors against Bacillus anthracis and Bacillus cereus (PMID 29983281).
  - forward direction; inhibited by N-Hydroxy-4-(naphthalene-1-yl)benzamide; rate law Competitive inhibition; recombinant; 50 °C; Ki(N-Hydroxy-4-(naphthalene-1-yl)benzamide) 6.6e-05 M, concentration(Penta-N-acetylchitopentaose) 0.0007 M, concentration(unknown compound) 1e-07 M, concentration(N-Hydroxy-4-(naphthalene-1-yl)benzamide) 0 to 0.005 M, IC50(N-Hydroxy-4-(naphthalene-1-yl)benzamide) 0.000132 M

Reaction: H2O + Penta-N-acetylchitopentaose <-> Acetate + Tetra-N-acetylchitopentaose (SABIO-RK)